Pathway figure: Diagram of FGFR signaling pathways
Paper: The Role of FGFR2 as a Novel Biomarker for Treatment of Gastric Cancer—A Literature Review. João Lages dos Santos, et al. Medicina (Kaunas). 2025 Nov;61(11). PMC12654675, F2
Candidate Homo sapiens genes, from OCR of the figure and alias matching: FRS2, GRB2, GAB1, MTOR

Caption: Diagram of FGFR signaling pathways. FGF-FGFR binding induces receptor dimerization, leading to phosphorylation of FRS2, PLCγ, and JAK. This activates four major signaling cascades: (1) FRS2 recruits GRB2 and SOS to initiate RAS–MAPK signaling; (2) GRB2–GAB1 activates the PI3K–AKT–mTOR pathway; (3) PLCγ hydrolyzes PIP2 to generate IP3 and DAG, leading to PKC activation; and (4) JAK–STAT signaling. Figure created with BioRender™
